Cd180: innate immunity interactions
Curated in InnateDB. Organism: Mus musculus.

Cd180 physically interacts with Ly86 (physical interaction). x-ray crystallography, PMID 21959264; coimmunoprecipitation, PMID 9686597; pull down, PMID 21857663
Complex of 3 interactors (physical association). anti bait coimmunoprecipitation, macrophage, ascites, PMID 23521167
Complex of 3 interactors (physical association). coimmunoprecipitation, pro-B cell, peripheral blood, PMID 19154986